Left side:
- 1-octadecanoyl-2-(9Z-octadecenoyl)-sn-glycero-3-phosphocholine [1-stearoyl-2-oleoyl-sn-glycero-3-phosphocholine]: CHEBI:75034; formula C44H86NO8P, charge 0; SMILES CCCCCCCC/C=C\CCCCCCCC(=O)O[C@H](COC(=O)CCCCCCCCCCCCCCCCC)COP(=O)([O-])OCC[N+](C)(C)C
- H2O [water]: CHEBI:15377; formula H2O, charge 0; SMILES O
Right side:
- 1-octadecanoyl-sn-glycero-3-phosphocholine [1-stearoyl-sn-glycero-3-phosphocholine]: CHEBI:73858; formula C26H54NO7P, charge 0; SMILES CCCCCCCCCCCCCCCCCC(=O)OC[C@@H](O)COP(=O)([O-])OCC[N+](C)(C)C
- (9Z)-octadecenoate [oleate]: CHEBI:30823; formula C18H33O2, charge -1; SMILES CCCCCCCC/C=C\CCCCCCCC(=O)[O-]
- H(+) [hydron]: CHEBI:15378; formula H, charge 1; SMILES [H+]
Reaction SMILES (left to right): CCCCCCCC/C=C\CCCCCCCC(=O)O[C@H](COC(=O)CCCCCCCCCCCCCCCCC)COP(=O)([O-])OCC[N+](C)(C)C.[H]O[H]>>CCCCCCCCCCCCCCCCCC(=O)OC[C@@H](O)COP(=O)([O-])OCC[N+](C)(C)C.CCCCCCCC/C=C\CCCCCCCC(=O)[O-].[H+]
Status: approved, chemically balanced.

Enzymes curated in Swiss-Prot (4 proteins, 4 organisms):
- Homo sapiens (Human): PNPLA8, Calcium-independent phospholipase A2-gamma (Q9NP80; physiological direction left-to-right; experimental; PMID:15908428)
- Mus musculus (Mouse): Pnpla8, Calcium-independent phospholipase A2-gamma (Q8K1N1; physiological direction left-to-right; by similarity)
- Oryctolagus cuniculus (Rabbit): PNPLA8, Calcium-independent phospholipase A2-gamma (Q5XTS1; physiological direction left-to-right; by similarity)
- Rattus norvegicus (Rat): Pnpla8, Calcium-independent phospholipase A2-gamma (D3ZRC4; physiological direction left-to-right; by similarity)

Literature: PMID:15908428

These participants make up RHEA:40819: 1-octadecanoyl-2-(9Z-octadecenoyl)-sn-glycero-3-phosphocholine + H2O = 1-octadecanoyl-sn-glycero-3-phosphocholine + (9Z)-octadecenoate + H(+)
